Protein complexes predicted from mass spectrometry experiments, hu.MAP 3.0, confidence level 1 of 6 (1 is the highest)
Organism: Homo sapiens

Complex 03720.1: CZIB, CACFD1
Complex 03721.1: PNMA6A, ANTXR2
Complex 03722.1: D2HGDH, LENG9
Complex 03723.1: PAX3, MPL, ALX1
Complex 03724.1: MCCD1, FMC1
Complex 03725.1: DNAJC6, GNAT1, IL36R, MYH13
Complex 03726.1: PLOD3, COL21A1
Complex 03727.1: H2BW1, ARK2N
Complex 03728.1: ALDH1A2, OR3A1, ANKRD33
Complex 03729.1: THOP1, XAGE2
Complex 03730.1: UGT3A2, NCEH1, ST6GALNAC3, C1GALT1
Complex 03731.1: VNN1, COX18
Complex 03732.1: GET1, GET3, CAMLG
Complex 03733.1: GPRASP2, TCF25
Complex 03734.1: MTRFR, HEMK1
Complex 03735.1: PCDHB14, PCDHGB7, PCDHGB6, PCDHGB2, PCDHA9, PCDHA11
Complex 03736.1: SGPL1, ANKRD12, TRARG1
Complex 03737.1: NPTXR, NPTX2
Complex 03738.1: RAB3B, SSTR1
Complex 03739.1: MUSK, ADAM30
Complex 03740.1: ADM, CHCHD1, NAP1L5, OR51M1
Complex 03741.1: ARHGAP10, AFF3, ROR1, SYT2, TRMT10A, GPATCH2
Complex 03742.1: CISD3, ADAM33
Complex 03743.1: ADORA1, PELI3
Complex 03744.1: GLCE, PEX19, MGAT2, MOSPD2, MUL1, MTARC2, FAR2, EXD2, QPCTL
Complex 03745.1: ENTREP1, RHBDD3
Complex 03746.1: FADS1, UQCC2, TM2D2, UQCC1
Complex 03747.1: FGF13, ZFP64, KLF12
Complex 03748.1: CLEC10A, NETO2, HS6ST2
Complex 03749.1: GLUL, TCHP
Complex 03750.1: FURIN, PXYLP1, SERPINI1
Complex 03751.1: FGF19, ATAD3C, DKK3, PLEKHH1
Complex 03752.1: TLR2, STAT5A, STAT5B
Complex 03753.1: TSC2, NUDT16, COL20A1
Complex 03754.1: HLA-DQA2, HLA-DQA1, HLA-DPB1, TYW1B, DOP1B
Complex 03755.1: IGF1R, FIBIN, HPSE
Complex 03756.1: TPST1, TPST2, CITED2
Complex 03757.1: RCCD1, TBCC, C5orf34
Complex 03758.1: FCGR3B, FCGR3A
Complex 03759.1: NTMT1, SMYD3
